Lipoprotein biosynthesis (signal peptide cleavage) in Xanthomonas oryzae pv. oryzae (strain MAFF 311018)

Class: Protein modification

Member: Lipoprotein signal peptidase, gene lspA (XOO1513), UniProt Q2P5A9, EC 3.4.23.36
  Release of signal peptides from bacterial membrane prolipoproteins. Hydrolyzes -Xaa-Yaa-Zaa-|-(S,diacylglyceryl)Cys-, in which Xaa is hydrophobic (preferably Leu), and Yaa (Ala or Ser) and Zaa (Gly or Ala) have small, neutral side chains.
  Location: Cell inner membrane; Multi-pass membrane protein
  Function: This protein specifically catalyzes the removal of signal peptides from prolipoproteins.
  Evidence for the pathway: by sequence model
